MNXR143808: D-glycero-alpha-D-manno-heptose-7-phosphate kinase

Reaction: 3 H(+) (MNXM1) + D-glycero-alpha-D-manno-heptose 1,7-bisphosphate (MNXM2656) + ADP (MNXM40333) = ATP (MNXM3) + D-glycero-D-manno-heptose 7-phosphate (MNXM739658)
Mass and charge balanced.
EC numbers: 2.7.1.168 (D-glycero-alpha-D-manno-heptose-7-phosphate kinase)

The same reaction in each source database:
- MetaCyc RXN-11364: D-glycero-D-manno-heptose 7-phosphate + ATP => D-glycero-alpha-D-manno-heptose 1,7-bisphosphate + ADP + H+
- ModelSEED rxn42946: ATP + D-ALPHABETA-D-HEPTOSE-7-PHOSPHATE = ADP + H+ + D-glycero-alpha-D-manno-Heptose 1,7-bisphosphate
